Pathway: L-arginine degradation via ADI pathway
Organism: Streptococcus agalactiae

Class: Amino-acid degradation

Sub-pathway: carbamoyl phosphate from L-arginine
Step 2 of 2: Ornithine carbamoyltransferase, catabolic, gene arcB, UniProt Q8RP83, EC 2.1.3.3
  carbamoyl phosphate + L-ornithine = L-citrulline + phosphate + H(+) [RHEA:19513]
  Location: Cytoplasm
